Sanguinarine
KEGG compound C06162

[Properties]
Formula: C20H14NO4
Exact mass: 332.0923
Mol weight: 332.33

[Reactions]
Dihydrosanguinarine + Oxygen + H+ <=> Sanguinarine + Hydrogen peroxide (R04703, EC 1.3.3.8, 1.5.3.12)
Dihydrosanguinarine + NAD+ <=> Sanguinarine + NADH + H+ (R10798, EC 1.3.1.107)
Dihydrosanguinarine + NADP+ <=> Sanguinarine + NADPH + H+ (R10799, EC 1.3.1.107)

[Pathways]
Isoquinoline alkaloid biosynthesis (map00950)
Metabolic pathways (map01100)

[Modules]
Sanguinarine biosynthesis, (S)-reticuline => sanguinarine (M00945)

[Classification]
Phytochemical compounds > Alkaloids > Alkaloids derived from tyrosine > Isoquinoline alkaloids
Natural toxins > Phytotoxins > Alkaloids > Isoquinoline alkaloids
Secondary metabolites in pathway maps [br08011.html] > Biosynthetic pathways and modules of secondary metabolites

[Cross-references]
CAS: 2447-54-3
PubChem: 8418
KNApSAcK: C00001917 C00024663
PDB-CCD: SAU[PDBj]
NIKKAJI: J7.576K
